Reaction: GQ1b [side 1] = GQ1b [side 2]
Mass and charge balanced. Transport between compartments.
Compounds:
- GQ1b (MNXM55634; keggG:G03812)

The same reaction in each source database:
- BiGG: GQ1b [model boundary] = GQ1b [extracellular]
- BiGG: GQ1b [extracellular] = GQ1b [cytosol]
- BiGG: GQ1b [Golgi] = GQ1b [cytosol]

Names: GQ1b (cho) exchange; Gq1b hs transport; Gq1b hs intracellular transport

Source identifiers: BiGG EX_gq1b_cho_e, BiGG GQ1Bte_cho, BiGG GQ1Btg_cho
MetaNetX MNXR100427
